Pathway: LPS lipid A biosynthesis
Organism: Brucella melitensis biotype 2 (strain ATCC 23457)

Class: Bacterial outer membrane biogenesis

Member: Bifunctional protein GlmU, gene glmU (BMEA_B0557), UniProt C0RLA4, EC 2.7.7.23, 2.3.1.157
  alpha-D-glucosamine 1-phosphate + acetyl-CoA = N-acetyl-alpha-D-glucosamine 1-phosphate + CoA + H(+) [RHEA:13725]
  N-acetyl-alpha-D-glucosamine 1-phosphate + UTP + H(+) = UDP-N-acetyl-alpha-D-glucosamine + diphosphate [RHEA:13509]
  Cofactors: Mg(2+)
  Location: Cytoplasm
  Function: Catalyzes the last two sequential reactions in the de novo biosynthetic pathway for UDP-N-acetylglucosamine (UDP-GlcNAc). The C-terminal domain catalyzes the transfer of acetyl group from acetyl coenzyme A to glucosamine-1-phosphate (GlcN-1-P) to produce N-acetylglucosamine-1-phosphate (GlcNAc-1-P), which is converted into UDP-GlcNAc by the transfer of uridine 5-monophosphate (from uridine 5-triphosphate), a reaction catalyzed by the N-terminal domain.
  Evidence for the pathway: by sequence model
Member: UDP-3-O-acylglucosamine N-acyltransferase, gene lpxD (BMEA_A1197), UniProt C0RJC2, EC 2.3.1.191
  a UDP-3-O-[(3R)-3-hydroxyacyl]-alpha-D-glucosamine + a (3R)-hydroxyacyl-[ACP] = a UDP-2-N,3-O-bis[(3R)-3-hydroxyacyl]-alpha-D-glucosamine + holo-[ACP] + H(+) [RHEA:53836]
  Function: Catalyzes the N-acylation of UDP-3-O-acylglucosamine using 3-hydroxyacyl-ACP as the acyl donor. Is involved in the biosynthesis of lipid A, a phosphorylated glycolipid that anchors the lipopolysaccharide to the outer membrane of the cell.
  Evidence for the pathway: by sequence model
